Organism: Listeria monocytogenes serotype 4b (strain F2365)

Member: 2-succinyl-5-enolpyruvyl-6-hydroxy-3-cyclohexene-1-carboxylate synthase, gene menD (LMOf2365_1699), UniProt Q71YZ2, EC 2.2.1.9
  isochorismate + 2-oxoglutarate + H(+) = 5-enolpyruvoyl-6-hydroxy-2-succinyl-cyclohex-3-ene-1-carboxylate + CO2 [RHEA:25593]
  Cofactors: Mg(2+), Mn(2+), thiamine diphosphate
  Function: Catalyzes the thiamine diphosphate-dependent decarboxylation of 2-oxoglutarate and the subsequent addition of the resulting succinic semialdehyde-thiamine pyrophosphate anion to isochorismate to yield 2-succinyl-5-enolpyruvyl-6-hydroxy-3-cyclohexene-1-carboxylate (SEPHCHC).
  Evidence for the pathway: by sequence model
Member: 2-succinylbenzoate--CoA ligase, gene menE (LMOf2365_1696), UniProt Q71YZ5, EC 6.2.1.26
  2-succinylbenzoate + ATP + CoA = 2-succinylbenzoyl-CoA + AMP + diphosphate [RHEA:17009]
  Function: Converts 2-succinylbenzoate (OSB) to 2-succinylbenzoyl-CoA (OSB-CoA).
  Evidence for the pathway: by sequence model

Sub-pathway: menaquinol from 1,4-dihydroxy-2-naphthoate
Step 2 of 2: Demethylmenaquinone methyltransferase, gene menG (LMOf2365_1960), UniProt Q71Y84, EC 2.1.1.163
  a 2-demethylmenaquinol + S-adenosyl-L-methionine = a menaquinol + S-adenosyl-L-homocysteine + H(+) [RHEA:42640]
  Function: Methyltransferase required for the conversion of demethylmenaquinol (DMKH2) to menaquinol (MKH2).
  Evidence for the pathway: by sequence model

Pathway: menaquinone biosynthesis (quinol/quinone metabolism) in Listeria monocytogenes serotype 4b (strain F2365).
